LRRIQ4 (Homo sapiens): relations recorded in Comparative Toxicogenomics Database

LRRIQ4 is affected by Arsenic [PMID 25304211]; N(alpha)-methyl-L-tryptophan [PMID 31054353]; benzo[a]pyrene [PMID 27901495].